Data on one enzyme class from the literature (BRENDA)
Natural substrates and products in Escherichia coli: 3,4-dihydroxyphenylacetyl-CoA + H2O -> 3,4-dihydroxyphenylacetate + CoA (the enzyme can liberate CoA from phenylacetyl-CoA and from hydroxyphenylacetyl-CoA substrates that are formed in the phenylacetate pathway) [Song 2006]
Substrates and products in Escherichia coli: 3,4-dihydroxyphenylacetyl-CoA + H2O -> 3,4-dihydroxyphenylacetate + CoA [Song 2006]; 3,5-dihydroxyphenylacetyl-CoA + H2O -> 3,5-dihydroxyphenylacetate + CoA [Song 2006]; 3-hydroxyphenylacetyl-CoA + H2O -> 3-hydroxyphenylacetate + CoA [Song 2006]; 4-hydroxyphenylacetyl-CoA + H2O -> 4-hydroxyphenylacetate + CoA [Song 2006]; no activity with 4-hydroxybenzoyl-CoA, 4-hydroxybenzyl-CoA, 4-hydroxyphenacyl-CoA [Song 2006]; phenylacetyl-CoA + H2O -> phenylacetate + CoA [Song 2006]
KM in Escherichia coli: 0.0096 mM for phenylacetyl-CoA (pH 8.1, 25°C, wild-type enzyme) [Song 2006]; 0.016 mM for 3,4-dihydroxyphenylacetyl-CoA (pH 8.1, 25°C, wild-type enzyme) [Song 2006]; 0.018 mM for 4-hydroxyphenylacetyl-CoA (pH 8.1, 25°C, mutant enzyme N15A) [Song 2006]; 0.021 mM for 3-hydroxyphenylacetyl-CoA (pH 8.1, 25°C, wild-type enzyme) [Song 2006]; 0.024 mM for 3,4-dihydroxyphenylacetyl-CoA (pH 8.1, 25°C, mutant enzyme N46A) [Song 2006]; 0.028 mM for 4-hydroxyphenylacetyl-CoA (pH 8.1, 25°C, mutant enzyme H52A) [Song 2006]; 0.032 mM for 3-hydroxyphenylacetyl-CoA (pH 8.1, 25°C, mutant enzyme H52A) [Song 2006]; 0.033 mM for 3,4-dihydroxyphenylacetyl-CoA (pH 8.1, 25°C, mutant enzyme D16A) [Song 2006]; 0.034 mM for 3-hydroxyphenylacetyl-CoA (pH 8.1, 25°C, mutant enzyme N15A) [Song 2006]; 0.035 mM for 4-hydroxyphenylacetyl-CoA (pH 8.1, 25°C, wild-type enzyme) [Song 2006]; 0.045 mM for 3,4-dihydroxyphenylacetyl-CoA (pH 8.1, 25°C, mutant enzyme H52A) [Song 2006]; 0.047 mM for 3,4-dihydroxyphenylacetyl-CoA (pH 8.1, 25°C, mutant enzyme N15A) [Song 2006]; 0.08 mM for 3-hydroxyphenylacetyl-CoA (pH 8.1, 25°C, mutant enzyme E14A) [Song 2006]; 0.09 mM for 3-hydroxyphenylacetyl-CoA (pH 8.1, 25°C, mutant enzyme D16A) [Song 2006]; 0.09 mM for 4-hydroxyphenylacetyl-CoA (pH 8.1, 25°C, mutant enzyme E14A) [Song 2006]; 0.13 mM for 3,4-dihydroxyphenylacetyl-CoA (pH 8.1, 25°C, mutant enzyme E14A) [Song 2006]; 0.2 mM for 3,5-dihydroxyphenylacetyl-CoA (pH 8.1, 25°C, wild-type enzyme) [Song 2006]; 0.23 mM for 3-hydroxyphenylacetyl-CoA (pH 8.1, 25°C, mutant enzyme N46A) [Song 2006]; 0.25 mM for 4-hydroxyphenylacetyl-CoA (pH 8.1, 25°C, mutant enzyme D16A) [Song 2006]; 0.28 mM for 4-hydroxyphenylacetyl-CoA (pH 8.1, 25°C, mutant enzyme N46A) [Song 2006]
kcat in Escherichia coli: 0.065 s-1 for 3-hydroxyphenylacetyl-CoA (pH 8.1, 25°C, mutant enzyme D16A) [Song 2006]; 0.076 s-1 for 3,4-dihydroxyphenylacetyl-CoA (pH 8.1, 25°C, mutant enzyme N46A) [Song 2006]; 0.11 s-1 for 3,4-dihydroxyphenylacetyl-CoA (pH 8.1, 25°C, mutant enzyme D16A) [Song 2006]; 0.17 s-1 for 4-hydroxyphenylacetyl-CoA (pH 8.1, 25°C, mutant enzyme D16A) [Song 2006]; 0.26 s-1 for 4-hydroxyphenylacetyl-CoA (pH 8.1, 25°C, mutant enzyme H52A) [Song 2006]; 0.31 s-1 for 4-hydroxyphenylacetyl-CoA (pH 8.1, 25°C, mutant enzyme N46A) [Song 2006]; 0.41 s-1 for phenylacetyl-CoA (pH 8.1, 25°C, wild-type enzyme) [Song 2006]; 0.81 s-1 for 3-hydroxyphenylacetyl-CoA (pH 8.1, 25°C, mutant enzyme N46A) [Song 2006]; 0.89 s-1 for 3-hydroxyphenylacetyl-CoA (pH 8.1, 25°C, mutant enzyme H52A) [Song 2006]; 2.7 s-1 for 3,4-dihydroxyphenylacetyl-CoA (pH 8.1, 25°C, mutant enzyme H52A) [Song 2006]; 3.2 s-1 for 4-hydroxyphenylacetyl-CoA (pH 8.1, 25°C, mutant enzyme N15A) [Song 2006]; 9 s-1 for 3,5-dihydroxyphenylacetyl-CoA (pH 8.1, 25°C, wild-type enzyme) [Song 2006]; 15 s-1 for 3-hydroxyphenylacetyl-CoA (pH 8.1, 25°C, mutant enzyme E14A) [Song 2006]; 19 s-1 for 4-hydroxyphenylacetyl-CoA (pH 8.1, 25°C, mutant enzyme E14A) [Song 2006]; 20 s-1 for 3,4-dihydroxyphenylacetyl-CoA (pH 8.1, 25°C, mutant enzyme E14A) [Song 2006]; 26 s-1 for 3,4-dihydroxyphenylacetyl-CoA (pH 8.1, 25°C, mutant enzyme N15A) [Song 2006]; 30 s-1 for 3-hydroxyphenylacetyl-CoA (pH 8.1, 25°C, mutant enzyme N15A) [Song 2006]; 79 s-1 for 4-hydroxyphenylacetyl-CoA (pH 8.1, 25°C, wild-type enzyme) [Song 2006]; 86 s-1 for 3-hydroxyphenylacetyl-CoA (pH 8.1, 25°C, wild-type enzyme) [Song 2006]; 100 s-1 for 3,4-dihydroxyphenylacetyl-CoA (pH 8.1, 25°C, wild-type enzyme) [Song 2006]
kcat/KM in Escherichia coli: 0.7 mM-1 s-1 for 3-hydroxyphenylacetyl-CoA (pH 8.1, 25°C, mutant enzyme D16A) [Song 2006]; 0.7 mM-1 s-1 for 4-hydroxyphenylacetyl-CoA (pH 8.1, 25°C, mutant enzyme D16A) [Song 2006]; 1 mM-1 s-1 for 4-hydroxyphenylacetyl-CoA (pH 8.1, 25°C, mutant enzyme N46A) [Song 2006]; 3 mM-1 s-1 for 3,4-dihydroxyphenylacetyl-CoA (pH 8.1, 25°C, mutant enzyme D16A) [Song 2006]; 3 mM-1 s-1 for 3,4-dihydroxyphenylacetyl-CoA (pH 8.1, 25°C, mutant enzyme N46A) [Song 2006]; 4 mM-1 s-1 for 3-hydroxyphenylacetyl-CoA (pH 8.1, 25°C, mutant enzyme N46A) [Song 2006]; 9 mM-1 s-1 for 4-hydroxyphenylacetyl-CoA (pH 8.1, 25°C, mutant enzyme H52A) [Song 2006]; 30 mM-1 s-1 for 3-hydroxyphenylacetyl-CoA (pH 8.1, 25°C, mutant enzyme H52A) [Song 2006]; 43 mM-1 s-1 for phenylacetyl-CoA (pH 8.1, 25°C, wild-type enzyme) [Song 2006]; 45 mM-1 s-1 for 3,5-dihydroxyphenylacetyl-CoA (pH 8.1, 25°C, wild-type enzyme) [Song 2006]; 60 mM-1 s-1 for 3,4-dihydroxyphenylacetyl-CoA (pH 8.1, 25°C, mutant enzyme H52A) [Song 2006]; 200 mM-1 s-1 for 3-hydroxyphenylacetyl-CoA (pH 8.1, 25°C, mutant enzyme E14A) [Song 2006]; 200 mM-1 s-1 for 4-hydroxyphenylacetyl-CoA (pH 8.1, 25°C, mutant enzyme E14A) [Song 2006]; 200 mM-1 s-1 for 3,4-dihydroxyphenylacetyl-CoA (pH 8.1, 25°C, mutant enzyme E14A) [Song 2006]; 200 mM-1 s-1 for 4-hydroxyphenylacetyl-CoA (pH 8.1, 25°C, mutant enzyme N15A) [Song 2006]; 600 mM-1 s-1 for 3,4-dihydroxyphenylacetyl-CoA (pH 8.1, 25°C, mutant enzyme N15A) [Song 2006]; 900 mM-1 s-1 for 3-hydroxyphenylacetyl-CoA (pH 8.1, 25°C, mutant enzyme N15A) [Song 2006]; 2257 mM-1 s-1 for 4-hydroxyphenylacetyl-CoA (pH 8.1, 25°C, wild-type enzyme) [Song 2006]; 4095 mM-1 s-1 for 3-hydroxyphenylacetyl-CoA (pH 8.1, 25°C, wild-type enzyme) [Song 2006]; 6250 mM-1 s-1 for 3,4-dihydroxyphenylacetyl-CoA (pH 8.1, 25°C, wild-type enzyme) [Song 2006]
Variants in Escherichia coli: D16A (significantly reduced activity) [Song 2006]; D61A (small but detectable level of catalytic activity) [Song 2006]; E14A (reduced activity) [Song 2006]; H52A (1000fold decrease in the kcat/Km is observed with the 4-hydroxyphenylacetyl-CoA, and a 100fold decrease in the kcat/Km value is observed with the 3-hydroxyphenylacetyl-CoA or 3,4-dihydroxyphenylacetyl-CoA) [Song 2006]; N15A (reduced activity) [Song 2006]; N46A (significantly reduced activity) [Song 2006]; N46Q/D61E (no activity) [Song 2006]
Subunits in Escherichia coli: homotetramer (4 *14720, ESI mass spectrometry) [Song 2006]
Molecular weight in Escherichia coli: 58000 Da (gel filtration) [Song 2006]
Storage in Escherichia coli: 0°C, pH 8.1, stored in 10 mM Tris buffer for several weeks without significant loss of activity [Song 2006]
Crystal structure in Escherichia coli: C-terminal His-tagged enzyme is prepared for crystallization. The N-terminal Met is replaced by Ser-Leu. Crystals of the selenomethionine enzyme are grown in 13% polyethylene glycol, 0.1 M [bis(2-hydroxyethyl)imino]-tris(hydroxymethyl)methane (pH 6.0) and 0.2 M lithium sulfate at 18°C using the hanging drop vapor diffusion method. They are incubated in the presence of 30% glycerol before being flash-frozen in liquid nitrogen. The crystals belong to trigonal space group P3(1)21 with a = b = 69.9 A and c = 117.2 A [Song 2006]
Natural substrates and products in Aromatoleum evansii: 3,4-dihydroxyphenylacetyl-CoA + H2O -> 3,4-dihydroxyphenylacetate + CoA (the enzyme can liberate CoA from phenylacetyl-CoA and from hydroxyphenylacetyl-CoA substrates that form from the phenylacetate pathway) [Song 2006]
Substrates and products in Aromatoleum evansii: 3,4-dihydroxyphenylacetyl-CoA + H2O -> 3,4-dihydroxyphenylacetate + CoA [Song 2006]; 3,5-dihydroxyphenylacetyl-CoA + H2O -> 3,5-dihydroxyphenylacetate + CoA [Song 2006]; 3-hydroxyphenylacetyl-CoA + H2O -> 3-hydroxyphenylacetate + CoA [Song 2006]; 4-hydroxyphenylacetyl-CoA + H2O -> 4-hydroxyphenylacetate + CoA [Song 2006]; no activity with 4-hydroxybenzoyl-CoA, 3-hydroxybenzoyl-CoA, 4-hydroxybenzyl-CoA, 4-hydroxyphenacyl-CoA, 3-hydroxyphenacyl-CoA, 4-chlorobenzoyl-CoA, 4-methoxybenzoyl-CoA. Low activity with acetyl-CoA, n-hexanoyl-CoA, n-butyryl-CoA, isobutyryl-CoA, beta-hydroxybutyryl-CoA, methylmalonyl-CoA, crotonyl-CoA [Song 2006]; phenylacetyl-CoA + H2O -> phenylacetate + CoA [Song 2006]
Inhibitors (-) in Aromatoleum evansii: 3-hydroxyphenylacyl-CoA [Song 2006]; 4-hydroxyphenylacyl-CoA (competitive) [Song 2006]
Ki in Aromatoleum evansii: 0.029 mM for 4-hydroxyphenylacyl-CoA (pH 8.1, 25°C, wild-type enzyme) [Song 2006]; 0.039 mM for 4-hydroxyphenylacyl-CoA (pH 8.1, 25°C, wild-type enzyme) [Song 2006]
KM in Aromatoleum evansii: 0.0086 mM for 3,4-dihydroxyphenylacetyl-CoA (pH 8.1, 25°C, mutant enzyme N60A) [Song 2006]; 0.028 mM for 3,5-dihydroxyphenylacetyl-CoA (pH 8.1, 25°C, wild-type enzyme) [Song 2006]; 0.048 mM for 3,4-dihydroxyphenylacetyl-CoA (pH 8.1, 25°C, mutant enzyme D75A) [Song 2006]; 0.051 mM for 3,4-dihydroxyphenylacetyl-CoA (pH 8.1, 25°C, wild-type enzyme) [Song 2006]; 0.055 mM for 3,4-dihydroxyphenylacetyl-CoA (pH 8.1, 25°C, mutant enzyme N60D) [Song 2006]; 0.055 mM for 4-hydroxyphenylacetyl-CoA (pH 8.1, 25°C, wild-type enzyme) [Song 2006]; 0.08 mM for 3-hydroxyphenylacetyl-CoA (pH 8.1, 25°C, wild-type enzyme) [Song 2006]; 0.39 mM for phenylacetyl-CoA (pH 8.1, 25°C, wild-type enzyme) [Song 2006]
kcat in Aromatoleum evansii: 0.0065 s-1 for 3,4-dihydroxyphenylacetyl-CoA (pH 8.1, 25°C, mutant enzyme D75A) [Song 2006]; 0.012 s-1 for 3,4-dihydroxyphenylacetyl-CoA (pH 8.1, 25°C, mutant enzyme N60A) [Song 2006]; 0.18 s-1 for 3,4-dihydroxyphenylacetyl-CoA (pH 8.1, 25°C, mutant enzyme N60D) [Song 2006]; 2.3 s-1 for 3,5-dihydroxyphenylacetyl-CoA (pH 8.1, 25°C, wild-type enzyme) [Song 2006]; 3.7 s-1 for phenylacetyl-CoA (pH 8.1, 25°C, wild-type enzyme) [Song 2006]; 8.2 s-1 for 3-hydroxyphenylacetyl-CoA (pH 8.1, 25°C, wild-type enzyme) [Song 2006]; 11 s-1 for 4-hydroxyphenylacetyl-CoA (pH 8.1, 25°C, wild-type enzyme) [Song 2006]; 18 s-1 for 3,4-dihydroxyphenylacetyl-CoA (pH 8.1, 25°C, wild-type enzyme) [Song 2006]
kcat/KM in Aromatoleum evansii: 0.1 mM-1 s-1 for 3,4-dihydroxyphenylacetyl-CoA (pH 8.1, 25°C, mutant enzyme D75A) [Song 2006]; 1 mM-1 s-1 for 3,4-dihydroxyphenylacetyl-CoA (pH 8.1, 25°C, mutant enzyme N60A) [Song 2006]; 3 mM-1 s-1 for 3,4-dihydroxyphenylacetyl-CoA (pH 8.1, 25°C, mutant enzyme N60D) [Song 2006]; 10 mM-1 s-1 for phenylacetyl-CoA (pH 8.1, 25°C, wild-type enzyme) [Song 2006]; 80 mM-1 s-1 for 3,5-dihydroxyphenylacetyl-CoA (pH 8.1, 25°C, wild-type enzyme) [Song 2006]; 100 mM-1 s-1 for 3-hydroxyphenylacetyl-CoA (pH 8.1, 25°C, wild-type enzyme) [Song 2006]; 200 mM-1 s-1 for 4-hydroxyphenylacetyl-CoA (pH 8.1, 25°C, wild-type enzyme) [Song 2006]; 400 mM-1 s-1 for 3,4-dihydroxyphenylacetyl-CoA (pH 8.1, 25°C, wild-type enzyme) [Song 2006]
Variants in Aromatoleum evansii: D75A (no activity) [Song 2006]; N60A (significantly reduced activity) [Song 2006]; N60D (significantly reduced activity) [Song 2006]
Subunits in Aromatoleum evansii: homotetramer (4 * 16419, ESI mass spectrometry) [Song 2006]
Molecular weight in Aromatoleum evansii: 16419 Da (4 * 16419, ESI mass spectrometry) [Song 2006]; 67000 Da (gel filtration) [Song 2006]
Storage in Aromatoleum evansii: -80°C, stable for storage in 10 mM K+/Hepes buffer (pH 7.5) or in 10 mM Tris buffer (pH 8.1) containing 10 mM KCl for several months [Song 2006]
Natural substrates and products in Aromatoleum evansii DSM 6898: 3,4-dihydroxyphenylacetyl-CoA + H2O -> 3,4-dihydroxyphenylacetate + CoA (the enzyme can liberate CoA from phenylacetyl-CoA and from hydroxyphenylacetyl-CoA substrates that form from the phenylacetate pathway) [Song 2006]
Substrates and products in Aromatoleum evansii DSM 6898: 3,4-dihydroxyphenylacetyl-CoA + H2O -> 3,4-dihydroxyphenylacetate + CoA [Song 2006]; 3,5-dihydroxyphenylacetyl-CoA + H2O -> 3,5-dihydroxyphenylacetate + CoA [Song 2006]; no activity with 4-hydroxybenzoyl-CoA, 3-hydroxybenzoyl-CoA, 4-hydroxybenzyl-CoA, 4-hydroxyphenacyl-CoA, 3-hydroxyphenacyl-CoA, 4-chlorobenzoyl-CoA, 4-methoxybenzoyl-CoA. Low activity with acetyl-CoA, n-hexanoyl-CoA, n-butyryl-CoA, isobutyryl-CoA, beta-hydroxybutyryl-CoA, methylmalonyl-CoA, crotonyl-CoA [Song 2006]; phenylacetyl-CoA + H2O -> phenylacetate + CoA [Song 2006]

Enzyme: EC 3.1.2.B5: 3,4-hydroxyphenylacetyl-CoA thioesterase.
Protein in Escherichia coli: paaI (P76084) [Song 2006]
Names used in Escherichia coli: PaaI [Song 2006]
Protein in Aromatoleum evansii: paaI (Q9F9V0) [Song 2006]
Names used in Aromatoleum evansii: PaaI [Song 2006]
Protein in Aromatoleum evansii DSM 6898: paaI (Q9F9V0) [Song 2006]

References:
[Song 2006] Song, F.; Zhuang, Z.; Finci, L.; Dunaway-Mariano, D.; Kniewel, R.; Buglino, J.A.; Solorzano, V.; Wu, J.; Lima, C.D. Structure, function, and mechanism of the phenylacetate pathway hot dog-fold thioesterase PaaI (2006), J. Biol. Chem., 281, 11028-11038.